Curated chemical-gene interactions, Comparative Toxicogenomics Database (part 13 of 14)
Organism: Mus musculus

- [Tetrachlorodibenzodioxin co-treated with the compound] results in increased expression of STARD7 mRNA (PMID 17942748)
- [Tetrachlorodibenzodioxin co-treated with the compound] results in increased expression of STAT2 mRNA (PMID 17942748)
- [Tetrachlorodibenzodioxin co-treated with the compound] results in increased expression of STAT4 mRNA (PMID 17942748)
- [Tetrachlorodibenzodioxin co-treated with the compound] results in increased expression of STC2 mRNA (PMID 17942748)
- [Tetrachlorodibenzodioxin co-treated with the compound] results in increased expression of STK11 mRNA (PMID 17942748)
- [Tetrachlorodibenzodioxin co-treated with the compound] results in increased expression of STK25 mRNA (PMID 17942748)
- [Tetrachlorodibenzodioxin co-treated with the compound] results in decreased expression of STK32C mRNA (PMID 17942748)
- [Tetrachlorodibenzodioxin co-treated with the compound] results in increased expression of STK33 mRNA (PMID 17942748)
- [Tetrachlorodibenzodioxin co-treated with the compound] results in increased expression of STK38 mRNA (PMID 17942748)
- [Tetrachlorodibenzodioxin co-treated with the compound] results in increased expression of STK38L mRNA (PMID 17942748)
- [Tetrachlorodibenzodioxin co-treated with the compound] results in decreased expression of STMN1 mRNA (PMID 17942748)
- [Tetrachlorodibenzodioxin co-treated with the compound] results in increased expression of STMN2 mRNA (PMID 17942748)
- [Tetrachlorodibenzodioxin co-treated with the compound] results in increased expression of STMN4 mRNA (PMID 17942748)
- [Tetrachlorodibenzodioxin co-treated with the compound] results in increased expression of STOML1 mRNA (PMID 17942748)
- [Tetrachlorodibenzodioxin co-treated with the compound] results in decreased expression of STRA6 mRNA (PMID 17942748)
- [Tetrachlorodibenzodioxin co-treated with the compound] results in increased expression of STRAP mRNA (PMID 17942748)
- [Tetrachlorodibenzodioxin co-treated with the compound] results in increased expression of STUB1 mRNA (PMID 17942748)
- [Tetrachlorodibenzodioxin co-treated with the compound] results in increased expression of STX16 mRNA (PMID 17942748)
- [Tetrachlorodibenzodioxin co-treated with the compound] results in increased expression of STX17 mRNA (PMID 17942748)
- [Tetrachlorodibenzodioxin co-treated with the compound] results in increased expression of STX3 mRNA (PMID 17942748)
- [Tetrachlorodibenzodioxin co-treated with the compound] results in increased expression of STX5A mRNA (PMID 17942748)
- [Tetrachlorodibenzodioxin co-treated with the compound] results in increased expression of STX8 mRNA (PMID 17942748)
- [Tetrachlorodibenzodioxin co-treated with the compound] results in increased expression of STXBP1 mRNA (PMID 17942748)
- [Tetrachlorodibenzodioxin co-treated with the compound] results in increased expression of STYX mRNA (PMID 17942748)
- [Tetrachlorodibenzodioxin co-treated with the compound] results in increased expression of SUCLG1 mRNA (PMID 17942748)
- [Tetrachlorodibenzodioxin co-treated with the compound] results in increased expression of SUGP1 mRNA (PMID 17942748)
- [Tetrachlorodibenzodioxin co-treated with the compound] results in increased expression of SULF2 mRNA (PMID 17942748)
- [Ibuprofen co-treated with hydroxyibuprofen co-treated with Diclofenac co-treated with the compound] results in decreased expression of SULT1E1 mRNA (PMID 37844793)
- alisol B 23-acetate promotes the reaction [the compound results in increased expression of SULT2A1 mRNA] (PMID 26040663)
- SRT1720 inhibits the reaction [the compound results in decreased expression of SULT2A1 mRNA] (PMID 27818225)
- [Tetrachlorodibenzodioxin co-treated with the compound] results in increased expression of SUPT3H mRNA (PMID 17942748)
- [Tetrachlorodibenzodioxin co-treated with the compound] results in increased expression of SURF1 mRNA (PMID 17942748)
- [Tetrachlorodibenzodioxin co-treated with the compound] results in increased expression of SURF6 mRNA (PMID 17942748)
- [Tetrachlorodibenzodioxin co-treated with the compound] results in increased expression of SUSD2 mRNA (PMID 17942748)
- [Tetrachlorodibenzodioxin co-treated with the compound] results in increased expression of SUV39H2 mRNA (PMID 17942748)
- [Tetrachlorodibenzodioxin co-treated with the compound] results in increased expression of SUZ12 mRNA (PMID 17942748)
- [Ibuprofen co-treated with hydroxyibuprofen co-treated with Diclofenac co-treated with the compound] results in decreased expression of SYCE3 mRNA (PMID 37844793)
- [Tetrachlorodibenzodioxin co-treated with the compound] results in increased expression of SYCN mRNA (PMID 17942748)
- [Ibuprofen co-treated with hydroxyibuprofen co-treated with Diclofenac co-treated with the compound] results in decreased expression of SYCP3 mRNA (PMID 37844793)
- [Tetrachlorodibenzodioxin co-treated with the compound] results in increased expression of SYNJ2 mRNA (PMID 17942748)
- [Tetrachlorodibenzodioxin co-treated with the compound] results in increased expression of SYT5 mRNA (PMID 17942748)
- [Tetrachlorodibenzodioxin co-treated with the compound] results in increased expression of SYTL4 mRNA (PMID 17942748)
- [Ibuprofen co-treated with hydroxyibuprofen co-treated with Diclofenac co-treated with the compound] results in decreased expression of TAC1 mRNA (PMID 37844793)
- [Tetrachlorodibenzodioxin co-treated with the compound] results in increased expression of TACC3 mRNA (PMID 17942748)
- [Tetrachlorodibenzodioxin co-treated with the compound] results in increased expression of TAF12 mRNA (PMID 17942748)
- [Tetrachlorodibenzodioxin co-treated with the compound] results in increased expression of TAF1C mRNA (PMID 17942748)
- [Tetrachlorodibenzodioxin co-treated with the compound] results in increased expression of TAF3 mRNA (PMID 17942748)
- [Tetrachlorodibenzodioxin co-treated with the compound] results in increased expression of TAF5L mRNA (PMID 17942748)
- [Tetrachlorodibenzodioxin co-treated with the compound] results in increased expression of TAF6 mRNA (PMID 17942748)
- [Tetrachlorodibenzodioxin co-treated with the compound] results in increased expression of TAF9 mRNA (PMID 17942748)
- [Tetrachlorodibenzodioxin co-treated with the compound] results in increased expression of TAGAP1 mRNA (PMID 17942748)
- [Ibuprofen co-treated with hydroxyibuprofen co-treated with Diclofenac co-treated with the compound] results in decreased expression of TARBP2 mRNA (PMID 37844793)
- [Tetrachlorodibenzodioxin co-treated with the compound] results in increased expression of TARS1 mRNA (PMID 17942748)
- [Tetrachlorodibenzodioxin co-treated with the compound] results in increased expression of TAS1R1 mRNA (PMID 17942748)
- [Tetrachlorodibenzodioxin co-treated with the compound] results in increased expression of TAT mRNA (PMID 17942748)
- [Tetrachlorodibenzodioxin co-treated with the compound] results in increased expression of TAX1BP3 mRNA (PMID 17942748)
- [Tetrachlorodibenzodioxin co-treated with the compound] results in increased expression of TBC1D10A mRNA (PMID 17942748)
- [Tetrachlorodibenzodioxin co-treated with the compound] results in increased expression of TBC1D15 mRNA (PMID 17942748)
- [Ibuprofen co-treated with hydroxyibuprofen co-treated with Diclofenac co-treated with the compound] results in decreased expression of TBC1D21 mRNA (PMID 37844793)
- [Tetrachlorodibenzodioxin co-treated with the compound] results in decreased expression of TBCB mRNA (PMID 17942748)
- [Tetrachlorodibenzodioxin co-treated with the compound] results in increased expression of TBK1 mRNA (PMID 17942748)
- [Tetrachlorodibenzodioxin co-treated with the compound] results in increased expression of TBPL1 mRNA (PMID 17942748)
- [Tetrachlorodibenzodioxin co-treated with the compound] results in increased expression of TBRG1 mRNA (PMID 17942748)
- [Tetrachlorodibenzodioxin co-treated with the compound] results in increased expression of TBRG4 mRNA (PMID 17942748)
- [Tetrachlorodibenzodioxin co-treated with the compound] results in increased expression of TBX19 mRNA (PMID 17942748)
- [Tetrachlorodibenzodioxin co-treated with the compound] results in increased expression of TBX6 mRNA (PMID 17942748)
- [Tetrachlorodibenzodioxin co-treated with the compound] results in increased expression of TBXAS1 mRNA (PMID 17942748)
- [Tetrachlorodibenzodioxin co-treated with the compound] results in increased expression of TCEAL8 mRNA (PMID 17942748)
- [Tetrachlorodibenzodioxin co-treated with the compound] results in increased expression of TCERG1 mRNA (PMID 17942748)
- [Tetrachlorodibenzodioxin co-treated with the compound] results in increased expression of TCF19 mRNA (PMID 17942748)
- [Tetrachlorodibenzodioxin co-treated with the compound] results in increased expression of TCF3 mRNA (PMID 17942748)
- [Tetrachlorodibenzodioxin co-treated with the compound] results in decreased expression of TCFL1 mRNA (PMID 17942748)
- [Tetrachlorodibenzodioxin co-treated with the compound] results in increased expression of TCL1 mRNA (PMID 17942748)
- [Tetrachlorodibenzodioxin co-treated with the compound] results in increased expression of TCN2 mRNA (PMID 17942748)
- [Tetrachlorodibenzodioxin co-treated with the compound] results in increased expression of TCOF1 mRNA (PMID 17942748)
- [Tetrachlorodibenzodioxin co-treated with the compound] results in increased expression of TCP1 mRNA (PMID 17942748)
- [Tetrachlorodibenzodioxin co-treated with the compound] results in increased expression of TDG mRNA (PMID 17942748)
- [Tetrachlorodibenzodioxin co-treated with the compound] results in increased expression of TDO2 mRNA (PMID 17942748)
- [Tetrachlorodibenzodioxin co-treated with the compound] results in increased expression of TECR mRNA (PMID 17942748)
- [Tetrachlorodibenzodioxin co-treated with the compound] results in increased expression of TEF mRNA (PMID 17942748)
- [Tetrachlorodibenzodioxin co-treated with the compound] results in increased expression of TEKT1 mRNA (PMID 17942748)
- [Tetrachlorodibenzodioxin co-treated with the compound] results in increased expression of TEKT2 mRNA (PMID 17942748)
- [Ibuprofen co-treated with hydroxyibuprofen co-treated with Diclofenac co-treated with the compound] results in decreased expression of TEKT4 mRNA (PMID 37844793)
- [Tetrachlorodibenzodioxin co-treated with the compound] results in increased expression of TERF2IP mRNA (PMID 17942748)
- [Ibuprofen co-treated with hydroxyibuprofen co-treated with Diclofenac co-treated with the compound] results in decreased expression of TEX12 mRNA (PMID 37844793)
- [Ibuprofen co-treated with hydroxyibuprofen co-treated with Diclofenac co-treated with the compound] results in decreased expression of TEX43 mRNA (PMID 37844793)
- [Tetrachlorodibenzodioxin co-treated with the compound] results in increased expression of TFAP2C mRNA (PMID 17942748)
- [Tetrachlorodibenzodioxin co-treated with the compound] results in decreased expression of TFCP2L1 mRNA (PMID 17942748)
- [Tetrachlorodibenzodioxin co-treated with the compound] results in increased expression of TFDP1 mRNA (PMID 17942748)
- [Tetrachlorodibenzodioxin co-treated with the compound] results in increased expression of TFF1 mRNA (PMID 17942748)
- [Tetrachlorodibenzodioxin co-treated with the compound] results in increased expression of TFIP11 mRNA (PMID 17942748)
- [Tetrachlorodibenzodioxin co-treated with the compound] results in increased expression of TFRC mRNA (PMID 17942748)
- the compound inhibits the reaction [Diethylnitrosamine results in decreased expression of TGFB1 protein] (PMID 8824503)
- [Tetrachlorodibenzodioxin co-treated with the compound] results in increased expression of TGFBI mRNA (PMID 17942748)
- [Tetrachlorodibenzodioxin co-treated with the compound] results in increased expression of TGFBR2 mRNA (PMID 17942748)
- [Tetrachlorodibenzodioxin co-treated with the compound] results in increased expression of TGIF2 mRNA (PMID 17942748)
- [Tetrachlorodibenzodioxin co-treated with the compound] results in increased expression of TGM2 mRNA (PMID 17942748)
- [Tetrachlorodibenzodioxin co-treated with the compound] results in increased expression of THBD mRNA (PMID 17942748)
- [Tetrachlorodibenzodioxin co-treated with the compound] results in increased expression of THBS4 mRNA (PMID 17942748)
- [Tetrachlorodibenzodioxin co-treated with the compound] results in increased expression of THOC5 mRNA (PMID 17942748)
- [Tetrachlorodibenzodioxin co-treated with the compound] results in increased expression of THOP1 mRNA (PMID 17942748)
- [Tetrachlorodibenzodioxin co-treated with the compound] results in decreased expression of THSD1 mRNA (PMID 17942748)
- [Tetrachlorodibenzodioxin co-treated with the compound] results in increased expression of THUMPD1 mRNA (PMID 17942748)
- [Tetrachlorodibenzodioxin co-treated with the compound] results in increased expression of TIAL1 mRNA (PMID 17942748)
- [Tetrachlorodibenzodioxin co-treated with the compound] results in increased expression of TIAM1 mRNA (PMID 17942748)
- [Tetrachlorodibenzodioxin co-treated with the compound] results in increased expression of TIMELESS mRNA (PMID 17942748)
- [Tetrachlorodibenzodioxin co-treated with the compound] results in increased expression of TIMM10 mRNA (PMID 17942748)
- [Tetrachlorodibenzodioxin co-treated with the compound] results in increased expression of TIMM17A mRNA (PMID 17942748)
- [Tetrachlorodibenzodioxin co-treated with the compound] results in increased expression of TIMM17B mRNA (PMID 17942748)
- [Tetrachlorodibenzodioxin co-treated with the compound] results in increased expression of TIMM22 mRNA (PMID 17942748)
- [Tetrachlorodibenzodioxin co-treated with the compound] results in increased expression of TIMM23 mRNA (PMID 17942748)
- [Tetrachlorodibenzodioxin co-treated with the compound] results in increased expression of TIMM8B mRNA (PMID 17942748)
- [Tetrachlorodibenzodioxin co-treated with the compound] results in increased expression of TIMP3 mRNA (PMID 17942748)
- [Tetrachlorodibenzodioxin co-treated with the compound] results in decreased expression of TJAP1 mRNA (PMID 17942748)
- [Tetrachlorodibenzodioxin co-treated with the compound] results in decreased expression of TJP1 mRNA (PMID 17942748)
- [Tetrachlorodibenzodioxin co-treated with the compound] results in increased expression of TK1 mRNA (PMID 17942748)
- [Tetrachlorodibenzodioxin co-treated with the compound] results in increased expression of TKT mRNA (PMID 17942748)
- [Tetrachlorodibenzodioxin co-treated with the compound] results in increased expression of TLK2 mRNA (PMID 17942748)
- [Tetrachlorodibenzodioxin co-treated with the compound] results in increased expression of TLN1 mRNA (PMID 17942748)
- [Tetrachlorodibenzodioxin co-treated with the compound] results in increased expression of TM2D1 mRNA (PMID 17942748)
- [Tetrachlorodibenzodioxin co-treated with the compound] results in increased expression of TMEM132A mRNA (PMID 17942748)
- [Tetrachlorodibenzodioxin co-treated with the compound] results in increased expression of TMEM14C mRNA (PMID 17942748)
- [Tetrachlorodibenzodioxin co-treated with the compound] results in increased expression of TMEM25 mRNA (PMID 17942748)
- [Tetrachlorodibenzodioxin co-treated with the compound] results in increased expression of TMEM38A mRNA (PMID 17942748)
- [Tetrachlorodibenzodioxin co-treated with the compound] results in increased expression of TMEM39A mRNA (PMID 17942748)
- [Tetrachlorodibenzodioxin co-treated with the compound] results in increased expression of TMEM9 mRNA (PMID 17942748)
- [Tetrachlorodibenzodioxin co-treated with the compound] results in increased expression of TMPO mRNA (PMID 17942748)
- [Tetrachlorodibenzodioxin co-treated with the compound] results in increased expression of TMPRSS4 mRNA (PMID 17942748)
- [Tetrachlorodibenzodioxin co-treated with the compound] results in increased expression of TMPRSS6 mRNA (PMID 17942748)
- [Tetrachlorodibenzodioxin co-treated with the compound] results in increased expression of TMSB10 mRNA (PMID 17942748)
- SRT1720 inhibits the reaction [the compound results in increased expression of TNF mRNA] (PMID 27818225)
- SRT1720 inhibits the reaction [the compound results in increased expression of TNF protein] (PMID 27818225)
- [Tetrachlorodibenzodioxin co-treated with the compound] results in increased expression of TNF mRNA (PMID 17942748)
- [Tetrachlorodibenzodioxin co-treated with the compound] results in increased expression of TNFAIP2 mRNA (PMID 17942748)
- [Tetrachlorodibenzodioxin co-treated with the compound] results in increased expression of TNFRSF19 mRNA (PMID 17942748)
- [Tetrachlorodibenzodioxin co-treated with the compound] results in increased expression of TNK2 mRNA (PMID 17942748)
- [Tetrachlorodibenzodioxin co-treated with the compound] results in increased expression of TNNC2 mRNA (PMID 17942748)
- [Tetrachlorodibenzodioxin co-treated with the compound] results in increased expression of TNNI1 mRNA (PMID 17942748)
- [Tetrachlorodibenzodioxin co-treated with the compound] results in increased expression of TNNI3 mRNA (PMID 17942748)
- [Tetrachlorodibenzodioxin co-treated with the compound] results in increased expression of TNNT3 mRNA (PMID 17942748)
- [Ibuprofen co-treated with hydroxyibuprofen co-treated with Diclofenac co-treated with the compound] results in decreased expression of TNP1 mRNA (PMID 37844793)
- [Ibuprofen co-treated with hydroxyibuprofen co-treated with Diclofenac co-treated with the compound] results in decreased expression of TNP2 mRNA (PMID 37844793)
- [Tetrachlorodibenzodioxin co-treated with the compound] results in decreased expression of TNS2 mRNA (PMID 17942748)
- [Tetrachlorodibenzodioxin co-treated with the compound] results in increased expression of TOMM34 mRNA (PMID 17942748)
- [Tetrachlorodibenzodioxin co-treated with the compound] results in increased expression of TOMM70A mRNA (PMID 17942748)
- [Tetrachlorodibenzodioxin co-treated with the compound] results in increased expression of TOP1 mRNA (PMID 17942748)
- [Tetrachlorodibenzodioxin co-treated with the compound] results in increased expression of TOP2A mRNA (PMID 17942748)
- [Tetrachlorodibenzodioxin co-treated with the compound] results in increased expression of TOPORS mRNA (PMID 17942748)
- [Tetrachlorodibenzodioxin co-treated with the compound] results in increased expression of TOR1B mRNA (PMID 17942748)
- [Tetrachlorodibenzodioxin co-treated with the compound] results in increased expression of TOR2A mRNA (PMID 17942748)
- [Tetrachlorodibenzodioxin co-treated with the compound] results in increased expression of TOR3A mRNA (PMID 17942748)
- [Tetrachlorodibenzodioxin co-treated with the compound] results in increased expression of TOX3 mRNA (PMID 17942748)
- [Tetrachlorodibenzodioxin co-treated with the compound] results in increased expression of TPD52 mRNA (PMID 17942748)
- [Tetrachlorodibenzodioxin co-treated with the compound] results in increased expression of TPM2 mRNA (PMID 17942748)
- [Tetrachlorodibenzodioxin co-treated with the compound] results in increased expression of TPM3 mRNA (PMID 17942748)
- [Tetrachlorodibenzodioxin co-treated with the compound] results in decreased expression of TPP1 mRNA (PMID 17942748)
- [Ibuprofen co-treated with hydroxyibuprofen co-treated with Diclofenac co-treated with the compound] results in decreased expression of TPPP2 mRNA (PMID 37844793)
- [Tetrachlorodibenzodioxin co-treated with the compound] results in increased expression of TPPP2 mRNA (PMID 17942748)
- [Tetrachlorodibenzodioxin co-treated with the compound] results in increased expression of TPST2 mRNA (PMID 17942748)
- [Tetrachlorodibenzodioxin co-treated with the compound] results in increased expression of TRAF3 mRNA (PMID 17942748)
- [Tetrachlorodibenzodioxin co-treated with the compound] results in increased expression of TRAM2 mRNA (PMID 17942748)
- [Tetrachlorodibenzodioxin co-treated with the compound] results in increased expression of TRAP1 mRNA (PMID 17942748)
- [Tetrachlorodibenzodioxin co-treated with the compound] results in increased expression of TRAPPC4 mRNA (PMID 17942748)
- [Tetrachlorodibenzodioxin co-treated with the compound] results in increased expression of TRAPPC5 mRNA (PMID 17942748)
- [Tetrachlorodibenzodioxin co-treated with the compound] results in increased expression of TREH mRNA (PMID 17942748)
- [Tetrachlorodibenzodioxin co-treated with the compound] results in increased expression of TREM2 mRNA (PMID 17942748)
- [Tetrachlorodibenzodioxin co-treated with the compound] results in increased expression of TRERF1 mRNA (PMID 17942748)
- [Tetrachlorodibenzodioxin co-treated with the compound] results in increased expression of TREX2 mRNA (PMID 17942748)
- [Tetrachlorodibenzodioxin co-treated with the compound] results in increased expression of TRIB3 mRNA (PMID 17942748)
- [Tetrachlorodibenzodioxin co-treated with the compound] results in increased expression of TRIM11 mRNA (PMID 17942748)
- [Tetrachlorodibenzodioxin co-treated with the compound] results in increased expression of TRIM27 mRNA (PMID 17942748)
- [Tetrachlorodibenzodioxin co-treated with the compound] results in increased expression of TRIM32 mRNA (PMID 17942748)
- [Tetrachlorodibenzodioxin co-treated with the compound] results in increased expression of TRIM39 mRNA (PMID 17942748)
- [Tetrachlorodibenzodioxin co-treated with the compound] results in increased expression of TRIM41 mRNA (PMID 17942748)
- [Tetrachlorodibenzodioxin co-treated with the compound] results in increased expression of TRIM54 mRNA (PMID 17942748)
- [Tetrachlorodibenzodioxin co-treated with the compound] results in increased expression of TRIM69 mRNA (PMID 17942748)
- [Tetrachlorodibenzodioxin co-treated with the compound] results in increased expression of TRIP12 mRNA (PMID 17942748)
- [Tetrachlorodibenzodioxin co-treated with the compound] results in increased expression of TRIP13 mRNA (PMID 17942748)
- [Tetrachlorodibenzodioxin co-treated with the compound] results in increased expression of TRIP6 mRNA (PMID 17942748)
- [Tetrachlorodibenzodioxin co-treated with the compound] results in increased expression of TRMT1 mRNA (PMID 17942748)
- [Tetrachlorodibenzodioxin co-treated with the compound] results in increased expression of TRMT10A mRNA (PMID 17942748)
- [Tetrachlorodibenzodioxin co-treated with the compound] results in increased expression of TRMT10B mRNA (PMID 17942748)
- [Tetrachlorodibenzodioxin co-treated with the compound] results in increased expression of TRMT2A mRNA (PMID 17942748)
- [Tetrachlorodibenzodioxin co-treated with the compound] results in increased expression of TRP53 mRNA (PMID 17942748)
- [Tetrachlorodibenzodioxin co-treated with the compound] results in increased expression of TRP53INP2 mRNA (PMID 17942748)
- [Tetrachlorodibenzodioxin co-treated with the compound] results in increased expression of TRPC4AP mRNA (PMID 17942748)
- [the compound co-treated with Streptozocin] results in increased expression of TRPV6 mRNA (PMID 29935216)
- [Ibuprofen co-treated with hydroxyibuprofen co-treated with Diclofenac co-treated with the compound] results in increased expression of TRRAP mRNA (PMID 37844793)
- [Tetrachlorodibenzodioxin co-treated with the compound] results in increased expression of TRUB2 mRNA (PMID 17942748)
- [Tetrachlorodibenzodioxin co-treated with the compound] results in increased expression of TSEN34 mRNA (PMID 17942748)
- [Tetrachlorodibenzodioxin co-treated with the compound] results in increased expression of TSLP mRNA (PMID 17942748)
- [Tetrachlorodibenzodioxin co-treated with the compound] results in increased expression of TSN mRNA (PMID 17942748)
- [Tetrachlorodibenzodioxin co-treated with the compound] results in increased expression of TSPAN14 mRNA (PMID 17942748)
- [Tetrachlorodibenzodioxin co-treated with the compound] results in increased expression of TSPAN17 mRNA (PMID 17942748)
- [Tetrachlorodibenzodioxin co-treated with the compound] results in increased expression of TSPAN31 mRNA (PMID 17942748)
- [Tetrachlorodibenzodioxin co-treated with the compound] results in increased expression of TSPAN4 mRNA (PMID 17942748)
- [Tetrachlorodibenzodioxin co-treated with the compound] results in increased expression of TSPAN5 mRNA (PMID 17942748)
- [Tetrachlorodibenzodioxin co-treated with the compound] results in increased expression of TSPAN8 mRNA (PMID 17942748)
- [Tetrachlorodibenzodioxin co-treated with the compound] results in increased expression of TSSC4 mRNA (PMID 17942748)
- [Tetrachlorodibenzodioxin co-treated with the compound] results in increased expression of TSSK2 mRNA (PMID 17942748)
- [Tetrachlorodibenzodioxin co-treated with the compound] results in increased expression of TSSK4 mRNA (PMID 17942748)
- [Tetrachlorodibenzodioxin co-treated with the compound] results in increased expression of TST mRNA (PMID 17942748)
- [Tetrachlorodibenzodioxin co-treated with the compound] results in increased expression of TTC13 mRNA (PMID 17942748)
- [Tetrachlorodibenzodioxin co-treated with the compound] results in increased expression of TUBA1A mRNA (PMID 17942748)
- [Tetrachlorodibenzodioxin co-treated with the compound] results in increased expression of TUBA1C mRNA (PMID 17942748)
- [Tetrachlorodibenzodioxin co-treated with the compound] results in increased expression of TUBA2 mRNA (PMID 17942748)
- [Tetrachlorodibenzodioxin co-treated with the compound] results in increased expression of TUBA3A mRNA (PMID 17942748)
- [Tetrachlorodibenzodioxin co-treated with the compound] results in increased expression of TUBA8 mRNA (PMID 17942748)
- [Tetrachlorodibenzodioxin co-treated with the compound] results in increased expression of TUBB2A mRNA (PMID 17942748)
- [Tetrachlorodibenzodioxin co-treated with the compound] results in increased expression of TUBB3 mRNA (PMID 17942748)
- [Tetrachlorodibenzodioxin co-treated with the compound] results in increased expression of TUBB5 mRNA (PMID 17942748)
- [Tetrachlorodibenzodioxin co-treated with the compound] results in increased expression of TUBG2 mRNA (PMID 17942748)
- [Tetrachlorodibenzodioxin co-treated with the compound] results in increased expression of TUBGCP2 mRNA (PMID 17942748)
- [Tetrachlorodibenzodioxin co-treated with the compound] results in increased expression of TUFM mRNA (PMID 17942748)
- [Tetrachlorodibenzodioxin co-treated with the compound] results in increased expression of TULP4 mRNA (PMID 17942748)
- [Tetrachlorodibenzodioxin co-treated with the compound] results in increased expression of TUSC2 mRNA (PMID 17942748)
- [Tetrachlorodibenzodioxin co-treated with the compound] results in increased expression of TUSC3 mRNA (PMID 17942748)
- [Tetrachlorodibenzodioxin co-treated with the compound] results in increased expression of TWIST2 mRNA (PMID 17942748)
- [Tetrachlorodibenzodioxin co-treated with the compound] results in increased expression of TWSG1 mRNA (PMID 17942748)
- [Tetrachlorodibenzodioxin co-treated with the compound] results in increased expression of TXN1 mRNA (PMID 17942748)
- [Tetrachlorodibenzodioxin co-treated with the compound] results in increased expression of TXN2 mRNA (PMID 17942748)
- [Tetrachlorodibenzodioxin co-treated with the compound] results in increased expression of TXNRD1 mRNA (PMID 17942748)
- [Tetrachlorodibenzodioxin co-treated with the compound] results in increased expression of TYK2 mRNA (PMID 17942748)
- [Tetrachlorodibenzodioxin co-treated with the compound] results in increased expression of TYROBP mRNA (PMID 17942748)
- [Tetrachlorodibenzodioxin co-treated with the compound] results in increased expression of UACA mRNA (PMID 17942748)
- [Tetrachlorodibenzodioxin co-treated with the compound] results in increased expression of UBA2 mRNA (PMID 17942748)
- [Tetrachlorodibenzodioxin co-treated with the compound] results in decreased expression of UBA7 mRNA (PMID 17942748)
- [Tetrachlorodibenzodioxin co-treated with the compound] results in decreased expression of UBAC1 mRNA (PMID 17942748)
- [Tetrachlorodibenzodioxin co-treated with the compound] results in increased expression of UBAP2 mRNA (PMID 17942748)
- [Tetrachlorodibenzodioxin co-treated with the compound] results in increased expression of UBAP2L mRNA (PMID 17942748)
- [Tetrachlorodibenzodioxin co-treated with the compound] results in increased expression of UBC mRNA (PMID 17942748)
- [Ibuprofen co-treated with hydroxyibuprofen co-treated with Diclofenac co-treated with the compound] results in decreased expression of UBE2B mRNA (PMID 37844793)
- [Tetrachlorodibenzodioxin co-treated with the compound] results in increased expression of UBE2C mRNA (PMID 17942748)
- [Tetrachlorodibenzodioxin co-treated with the compound] results in increased expression of UBE2D2 mRNA (PMID 17942748)
- [Tetrachlorodibenzodioxin co-treated with the compound] results in increased expression of UBE2D3 mRNA (PMID 17942748)
- [Tetrachlorodibenzodioxin co-treated with the compound] results in increased expression of UBE2E1 mRNA (PMID 17942748)
- [Tetrachlorodibenzodioxin co-treated with the compound] results in increased expression of UBE2G2 mRNA (PMID 17942748)
- [Tetrachlorodibenzodioxin co-treated with the compound] results in increased expression of UBE2H mRNA (PMID 17942748)
- [Tetrachlorodibenzodioxin co-treated with the compound] results in increased expression of UBE2J1 mRNA (PMID 17942748)
- [Tetrachlorodibenzodioxin co-treated with the compound] results in increased expression of UBE2K mRNA (PMID 17942748)
- [Tetrachlorodibenzodioxin co-treated with the compound] results in increased expression of UBE2L3 mRNA (PMID 17942748)
- [Tetrachlorodibenzodioxin co-treated with the compound] results in increased expression of UBE2V2 mRNA (PMID 17942748)
- [Tetrachlorodibenzodioxin co-treated with the compound] results in increased expression of UBE3B mRNA (PMID 17942748)

Compound: Ethinyl Estradiol (MeSH D004997)
